A drug

## Properties
* Formula: C28H26F3N5O3
* Exact mass: 537.1988
* Mol weight: 537.53

## Efficacy
* Antiviral

## Targets
* SARS coronavirus 3C-like proteinase

## Pathways of the targets
* Viral genome structure (ko03230)
* Virion - Coronavirus (ko03262)
* Coronavirus disease (ko05171)

## Class
* Antiviral
* DG03174  Anti-SARS-CoV-2 agent
* DG03347  COVID 3CL protease inhibitor

Name of this drug: Zevotrelvir (USAN/INN)
KEGG drug D13030

## Classification
* Drug groups > Antiviral > DG03174  Anti-SARS-CoV-2 agent > DG03347  COVID 3CL protease inhibitor
* Antimicrobials > Antivirals > Polyprotein cleavage inhibitor > SARS-CoV 3C protease inhibitor

## Comment
* Treatment of COVID-19

## Cross-references
* CAS: 2773516-53-1
* PubChem: 505120119
